MNXR184983: reaction in the MetaNetX namespace

Reaction: H(+) + O2 + NADPH + a (5R,7S,8R,10E,12R,13S)-5,7,13-trihydroxy-8,12-dimethyl-3-oxotetradec-10-enoyl-[acp] = NADP(+) + a (5S,6S,7R,8R,10E,12R,13S)-5,6,7,13-tetrahydroxy-8,12-dimethyl-3-oxotetradec-10-enoyl-[acp] + H2O
Mass and charge balanced.
Compounds:
- H(+) (MNXM1; mnx:PROTON), H, charge 1, SMILES [H+]
- O2 (MNXM735438; chebi:15379), O2, charge 0, SMILES O=O
- NADPH (MNXM738702; chebi:57783), C21H26N7O17P3, charge -4, SMILES NC(=O)C1=CN([C@@H]2O[C@H](COP(=O)([O-])OP(=O)([O-])OC[C@H]3O[C@@H](N4C=NC5=C4N=CN=C5N)[C@H](OP(=O)([O-])[O-])[C@@H]3O)[C@@H](O)[C@H]2O)C=CC1
- a (5R,7S,8R,10E,12R,13S)-5,7,13-trihydroxy-8,12-dimethyl-3-oxotetradec-10-enoyl-[acp] (MNXM743921; metacycM:MMPA-Product-ACP), C30H51N3O13PS*2, charge -1, SMILES [*]N[C@@H](COP(=O)([O-])OCC(C)(C)[C@@H](O)C(=O)NCCC(=O)NCCSC(=O)CC(=O)C[C@H](O)C[C@H](O)[C@H](C)C/C=C/[C@@H](C)[C@H](C)O)C([*])=O
- NADP(+) (MNXM5; chebi:58349), C21H25N7O17P3, charge -3, SMILES NC(=O)C1=CC=C[N+]([C@@H]2O[C@H](COP(=O)([O-])OP(=O)([O-])OC[C@H]3O[C@@H](N4C=NC5=C4N=CN=C5N)[C@H](OP(=O)([O-])[O-])[C@@H]3O)[C@@H](O)[C@H]2O)=C1
- a (5S,6S,7R,8R,10E,12R,13S)-5,6,7,13-tetrahydroxy-8,12-dimethyl-3-oxotetradec-10-enoyl-[acp] (MNXM743939; metacycM:MupA-Product), C30H51N3O14PS*2, charge -1, SMILES [*]N[C@@H](COP(=O)([O-])OCC(C)(C)[C@@H](O)C(=O)NCCC(=O)NCCSC(=O)CC(=O)C[C@H](O)[C@H](O)[C@H](O)[C@H](C)C/C=C/[C@@H](C)[C@H](C)O)C([*])=O
- H2O (WATER; mnx:WATER), H2O, charge 0, SMILES [H]O[H]
EC numbers: 1.14.13.M68

The same reaction in each source database:
- MetaCyc RXN-19857: a (5R,7S,8R,10E,12R,13S)-5,7,13-trihydroxy-8,12-dimethyl-3-oxotetradec-10-enoyl-[acp] + dioxygen + NADPH + H+ => a (5S,6S,7R,8R,10E,12R,13S)-5,6,7,13-tetrahydroxy-8,12-dimethyl-3-oxotetradec-10-enoyl-[acp] + H2O + NADP+
- ModelSEED rxn43126: NADPH + O2 + H+ + (5R,7S,8R,10E,12R,13S)-5,7,13-trihydroxy-8,12-dimethyl-3-oxotetradec-10-enoyl-[acp] = H2O + NADP + MupA-Product
